Olfr456 (MGI:MGI:3030290)
GO-CAM causal activity model. Organism: Mus musculus.

Annotated activities:
- Or2r2 acts causally upstream of or within G protein-coupled receptor signaling pathway [sequence alignment: PMID 14611657]
- Or2r2 acts causally upstream of or within sensory perception of smell [sequence alignment: PMID 14611657]
- Or2r2 has olfactory receptor activity [sequence alignment: PMID 14611657]
Other statements:
- Or2r2 (located in membrane) [sequence alignment: PMID 14611657]